# HexR regulon

Organism: Erwinia carotovora subsp. atroseptica SCRI1043
Source: RegPrecise 3
Regulator type: Transcription factor
Regulation mode: repressor
Size: 5 genes in 4 operons
Method: comparative genomics reconstruction; positions are relative to the first gene's start codon

Regulated operons:
Operon zwf-eda
  Site: CTGTAATAAAATTACAG at -40 (score 5.8)
  zwf (ECA2479): Glucose-6-phosphate 1-dehydrogenase (EC 1.1.1.49)
  eda (ECA2478): 2-dehydro-3-deoxyphosphogluconate aldolase (EC 4.1.2.14)
Operon ybfA
  Site: TTGTAACTTAATGACGT at -176 (score 4.8)
  ybfA (ECA1344): Putative exported protein
Operon hexR
  Site: TTGGAAAAAACTTACAT at -29 (score 4.6)
  hexR (ECA2480): Central carbohydrate metabolism transcription regulator HexR, RpiR family
Operon ppc
  Sites: TTGTAATTAAATTTCAC at -174 (score 5.2); GTGAAATAAACTTACAA at -43 (score 5)
  ppc (ECA0187): Phosphoenolpyruvate carboxylase (EC 4.1.1.31)

Biological process: Central carbohydrate metabolism
Effector: 2-keto-3-deoxy-6-phosphogluconate
Regulator family: RpiR
Regulator locus tag: ECA2480
Regulog: HexR - Enterobacteriales
